Organism: Mus musculus

Receptors in cell-cell communication lists:
- Fshr (Follicle-stimulating hormone receptor): listed by Baccin 2020, Cain 2020, CellChatDB v2, ConnectomeDB2025, LIANA mouse consensus, NicheNet v1, OmniPath ligrecextra, Skelly 2018, Yuzwa 2016; FSH signalling; secreted signaling; KEGG: mmu04080; inferred from the human pair; stimulation; secreted ligand; curators' verdict: not expressed; PMID 12374801, 15662415, 24692546, 22802634, 30910395, 36720854, 2126341
- Lhcgr (Lutropin-choriogonadotropic hormone receptor): listed by Baccin 2020, Cain 2020, CellChatDB v2, ConnectomeDB2025, LIANA mouse consensus, NicheNet v1, OmniPath ligrecextra, Skelly 2018, Yuzwa 2016; LHB signalling; secreted signaling; KEGG: mmu04080; inferred from the human pair; stimulation; secreted ligand; curators' verdict: not expressed; PMID 10342833, 12727981, 1922095, 34552239
- Tshr (Thyrotropin receptor): listed by Baccin 2020, Cain 2020, CellChatDB v2, ConnectomeDB2025, LIANA mouse consensus, NicheNet v1, OmniPath ligrecextra, Skelly 2018; TSH signalling; secreted signaling; KEGG: mmu04080; inferred from the human pair; stimulation; secreted ligand; curators' verdict: not expressed; PMID 7919997, 35940205, 12045258, 35940204, 15571461, 20181794
- Adrb2 (Beta-2 adrenergic receptor): listed by LIANA mouse consensus, NicheNet v1, OmniPath ligrecextra; predicted; PMID 32196115
- Adrb3 (Beta-3 adrenergic receptor): listed by LIANA mouse consensus, NicheNet v1, OmniPath ligrecextra; predicted; PMID 32196115
- Gpr20 (G protein-coupled receptor 20): listed by LIANA mouse consensus, NicheNet v1, OmniPath ligrecextra; predicted; PMID 32196115
- Pth1r (Parathyroid hormone/parathyroid hormone-related peptide receptor): listed by LIANA mouse consensus, NicheNet v1, OmniPath ligrecextra; predicted; PMID 32196115
- Ramp2 (Receptor activity-modifying protein 2): listed by LIANA mouse consensus, NicheNet v1, OmniPath ligrecextra; predicted; PMID 32196115
- Ramp3 (Receptor activity-modifying protein 3): listed by LIANA mouse consensus, NicheNet v1, OmniPath ligrecextra; predicted; PMID 32196115
- Vipr1 (Vasoactive intestinal polypeptide receptor 1): listed by LIANA mouse consensus, NicheNet v1, OmniPath ligrecextra; predicted; PMID 32196115
- Adcyap1r1 (Pituitary adenylate cyclase-activating polypeptide type I receptor): listed by LIANA mouse consensus, NicheNet v1; predicted
- Gpr84 (G protein-coupled receptor 84): listed by LIANA mouse consensus, NicheNet v1; predicted
- Sirpa (Tyrosine-protein phosphatase non-receptor type substrate 1): listed by Cain 2020, OmniPath ligrecextra
- A0A0A6YXN8: listed by OmniPath ligrecextra
- A0A0R4J100: listed by OmniPath ligrecextra; PMID 32196115
- Adora2a (Adenosine receptor A2a): listed by NicheNet v1; predicted
- Adora2b (Adenosine receptor A2b): listed by NicheNet v1; predicted
- Adrb1 (Beta-1 adrenergic receptor): listed by NicheNet v1; predicted
- Avpr2 (Vasopressin V2 receptor): listed by NicheNet v1; predicted
- Calcr (Calcitonin receptor): listed by NicheNet v1; predicted
- Calcrl (Calcitonin gene-related peptide type 1 receptor): listed by NicheNet v1; predicted
- Crhr1 (Corticotropin-releasing hormone receptor 1): listed by NicheNet v1; predicted
- Crhr2 (Corticotropin-releasing hormone receptor 2): listed by NicheNet v1; predicted
- Drd1 (Dopamine receptor D1): listed by NicheNet v1; predicted
- Drd5 (Dopamine receptor D5): listed by NicheNet v1; predicted
- Gcgr (Glucagon receptor): listed by NicheNet v1; predicted
- Ghrhr (Growth hormone-releasing hormone receptor): listed by NicheNet v1; predicted
- Gipr (Gastric inhibitory polypeptide receptor): listed by NicheNet v1; predicted
- Glp1r (Glucagon-like peptide 1 receptor): listed by NicheNet v1; predicted
- Glp2r (Glucagon-like peptide 2 receptor): listed by NicheNet v1; predicted
- Gpbar1 (G protein-coupled bile acid receptor 1): listed by NicheNet v1; predicted
- Gpr15 (G protein-coupled receptor 15): listed by NicheNet v1; predicted
- Gpr150 (Probable G protein-coupled receptor 150): listed by NicheNet v1; predicted
- Gpr176 (G protein-coupled receptor 176): listed by NicheNet v1; predicted
- Gpr25 (C-X-C chemokine receptor GPR25): listed by NicheNet v1; predicted
- Gpr27 (Probable G protein-coupled receptor 27): listed by NicheNet v1; predicted
- Gpr45 (Protein carrier GPR45): listed by NicheNet v1; predicted
- Gpr83 (G protein-coupled receptor 83): listed by NicheNet v1; predicted
- Hrh2 (Histamine H2 receptor): listed by NicheNet v1; predicted
- Htr4 (5-hydroxytryptamine receptor 4): listed by NicheNet v1; predicted
- Htr6 (5-hydroxytryptamine receptor 6): listed by NicheNet v1; predicted
- Htr7 (5-hydroxytryptamine receptor 7): listed by NicheNet v1; predicted
- Mc1r (Melanocyte-stimulating hormone receptor): listed by NicheNet v1; predicted
- Mc2r (Adrenocorticotropic hormone receptor): listed by NicheNet v1; predicted
- Mc3r (Melanocortin receptor 3): listed by NicheNet v1; predicted
- Mc4r (Melanocortin receptor 4): listed by NicheNet v1; predicted
- Mc5r (Melanocortin receptor 5): listed by NicheNet v1; predicted
- Npsr1 (Neuropeptide S receptor): listed by NicheNet v1; predicted
- Ptgdr (Prostaglandin D2 receptor): listed by NicheNet v1; predicted
- Ptger2 (Prostaglandin E2 receptor EP2 subtype): listed by NicheNet v1; predicted
- Ptger4 (Prostaglandin E2 receptor EP4 subtype): listed by NicheNet v1; predicted
- Ptgir (Prostacyclin receptor): listed by NicheNet v1; predicted
- Pth2r (Parathyroid hormone 2 receptor): listed by NicheNet v1; predicted
- Ramp1 (Receptor activity-modifying protein 1): listed by NicheNet v1; predicted
- Rxfp1 (Relaxin receptor 1): listed by NicheNet v1; predicted
- Rxfp2 (Relaxin receptor 2): listed by NicheNet v1; predicted
- Sctr (Secretin receptor): listed by NicheNet v1; predicted
- Taar1 (Trace amine-associated receptor 1): listed by NicheNet v1; predicted
- Vipr2 (Vasoactive intestinal polypeptide receptor 2): listed by NicheNet v1; predicted

Ligand: Cga
Protein name: Glycoprotein hormones alpha chain